[sulfur carrier]-H (cpd42758) in ModelSEED biochemistry

Formed in:
- 2 S-Adenosyl-L-methionine + Dethiobiotin + 2 reduced [2Fe-2S]-[ferredoxin] + [sulfur carrier]-SH <=> 2 L-Methionine + BIOT + 2 5'-Deoxyadenosine + 2 oxidized [2Fe-2S]-[ferredoxin] + [sulfur carrier]-H (rxn49451)
- S-Adenosyl-L-methionine + Donor-H2 + N(6)-dimethylallyladenosine(37) in tRNA + [sulfur carrier]-SH <=> L-Methionine + H+ + 5'-Deoxyadenosine + Sulfur-Acceptors + 2-sulfanyl-N6-dimethylallyladenosine37 in tRNA + [sulfur carrier]-H (rxn50494)
- 2 S-Adenosyl-L-methionine + Donor-H2 + N(6)-dimethylallyladenosine(37) in tRNA + [sulfur carrier]-SH <=> S-Adenosyl-homocysteine + L-Methionine + 2 H+ + 5'-Deoxyadenosine + ms2i6A + Sulfur-Acceptors + [sulfur carrier]-H (rxn50599)
- S-Adenosyl-L-methionine + Donor-H2 + N(6)-L-threonylcarbamoyladenosine(37) in tRNA + [sulfur carrier]-SH <=> L-Methionine + H+ + 5'-Deoxyadenosine + Sulfur-Acceptors + 2-sulfanyl-N(6)-L-threonylcarbamoyladenosine(37) in tRNA + [sulfur carrier]-H (rxn50600)
- 2 S-Adenosyl-L-methionine + Donor-H2 + N(6)-L-threonylcarbamoyladenosine(37) in tRNA + [sulfur carrier]-SH <=> S-Adenosyl-homocysteine + L-Methionine + 2 H+ + 5'-Deoxyadenosine + Sulfur-Acceptors + 2-methylsulfanyl-N(6)-L-threonylcarbamoyladenosine(37) in tRNA + [sulfur carrier]-H (rxn50601)
- S-Adenosyl-L-methionine + L-aspartate(89)-[ribosomal protein uS12]-hydrogen + [sulfur carrier]-SH <=> S-Adenosyl-homocysteine + H+ + L-aspartate(89)-[ribosomal protein uS12]-methanesulfate + [sulfur carrier]-H (rxn50603)
- 2 S-Adenosyl-L-methionine + Donor-H2 + L-aspartate(89)-[ribosomal protein uS12]-hydrogen + [sulfur carrier]-SH <=> S-Adenosyl-homocysteine + L-Methionine + 2 H+ + 5'-Deoxyadenosine + Sulfur-Acceptors + 3-methylsulfanyl-L-aspartate(89)-[ribosomal protein uS12]-hydrogen + [sulfur carrier]-H (rxn50604)
Consumed in:
- [sulfur-carrier protein]-S-sulfanyl-L-cysteine + [sulfur carrier]-H <=> [sulfur-carrier protein]-L-cysteine + [sulfur carrier]-SH (rxn51818)
- L-Cysteine + [sulfur carrier]-H <=> L-Alanine + [sulfur carrier]-SH (rxn51819)